Sonic hedgehog signaling pathway
Basal Cell Carcinoma: Pathogenesis, Epidemiology, Clinical Features, Diagnosis, Histopathology, and Management. Alexander G. Marzuka, et al. Yale J Biol Med. 2015 Jun;88(2):167-179. PMC4445438, Figure 1

Sonic hedgehog signaling pathway. SHH ligand binds to and inhibits the PTCH transmembrane protein. The inhibition of PTCH relieves suppression of SMO (Smoothened), which then activates the GLI transcription factors. The GLI proteins translocate from the cytoplasm to the nucleus, where they drive gene transcription. (Courtesy of Alexander G. Marzuka, MD)

Text mining of the figure suggests these Homo sapiens genes: SHH, SMO, PTCH1, GLI1
